UBXN8 (UBX domain protein 8)
Signalling relations curated in SPIKE. Organism: Homo sapiens.

Upstream: MYC activates (+) UBXN8 by transcription regulation. MYC putative target genes [Zeller 2006, PMID 17093053]